Candidate Homo sapiens genes, from OCR of the figure and alias matching: PNN, HES1, NFIA, ELK3, SNAI2

Caption: Overactivation of the Ras/MAPK signaling pathway in mutant HRAS (mtHRAS) astrocytes (green) results in both early Ras-specific gliogenesis and an extracellular response, which can be in part reduced by FTI-277 and SNAI2 knockdown. Subsequently, extracellular matrix remodeling occurs and leads to an experience-independent accumulation of PNNs surrounding inhibitory cortical neurons (gray), which may possibly alter critical period plasticity.
Paper: Dysregulation of astrocyte extracellular signaling in Costello syndrome. Robert Krencik, et al. Sci Transl Med. ;7(286):286ra66-286ra66. PMC4474402, F5
Pathway figure: Dysregulation of astrocyte extracellular signaling in Costello syndrome
